MNXR184309: glutathione transferase

Reaction: H(+) + bromide + 2-(glutathion-S-yl)-3-(4-nitrophenyl)propanoate = glutathione + 2-bromo-3-(4-nitrophenyl)propanoate
Mass and charge balanced.
EC numbers: 2.5.1.18 (glutathione transferase)

The same reaction in each source database:
- MetaCyc RXN-19610: glutathione + 2-bromo-3-(4-nitrophenyl)propanoate => 2-(glutathion-S-yl)-3-(4-nitrophenyl)propanoate + bromide + H+
- ModelSEED rxn41910: GSH + 2-bromo-3-(4-nitrophenyl)propanoate = H+ + HBr + 2-(glutathion-S-yl)-3-(4-nitrophenyl)propanoate
